Gene cluster studied by experiment.
Organism: Faecalibacterium prausnitzii SL3/3
Genome: NC_021020.1, 1747686-1765259
Loci: FPR_RS08610-FPR_RS08675 (FPR_17180-FPR_17320)
Evidence: qPCR, growth assay
PMID: 34061597

Genes in order:

FPR_RS08610, 1-915 (-): class I mannose-6-phosphate isomerase
FPR_RS08615, 1049-2734 (-): phospho-sugar mutase
FPR_RS08620, 2739-4904 (-): CAZyme, GH36
FPR_RS08625, 4901-5581 (-): transporter, TC 9.B.28.1.2
FPR_RS08630, 5619-6809 (-): CAZyme, GH130_1
FPR_RS08635, 6796-7977 (-): AGE family epimerase/isomerase
FPR_RS08640, 8120-9139 (-): CAZyme, GH130_2
FPR_RS08645, 9392-10237 (-): transporter, TC 3.A.1.1.34
FPR_RS08650, 10254-11201 (-): transporter, TC 3.A.1.1.28
FPR_RS08655, 11273-12685 (-): signal transduction protein, SBP_bac_1
FPR_RS08660, 13081-14067 (+): transcription factor, LacI,DBD-SUPERFAMILY + 0036955
FPR_RS08665, 14184-15296 (-): CAZyme, CE2
FPR_RS08670, 15569-16498 (+): CAZyme, GH113
FPR_RS08675, 16495-17574 (+): CAZyme, CE17 + CBM35inCE17 + CBM35inCE17

Name of this entry: beta-mannooligosaccharide degradation locus of Faecalibacterium prausnitzii SL3/3 (PUL0658).